Organism: Aeromonas hydrophila subsp. hydrophila ATCC 7966
Source: RegPrecise 3
Regulator type: Transcription factor
Size: 2 genes in 1 operons
Method: comparative genomics reconstruction; positions are relative to the first gene's start codon

Regulated operons:
- PF01654-PF02322. Site: AACTGTTATAGGTGT-(10)-AACTGCATCTGTTAT at -110 (score 9.1). Genes: PF01654 (AHA_1640): Cytochrome d ubiquinol oxidase subunit I (EC 1.10.3.-); PF02322 (AHA_1641): Cytochrome d ubiquinol oxidase subunit II (EC 1.10.3.-).

Regulon: YdcR regulon
Regulator family: GntR/MocR
Regulator locus tag: AHA_1639
Regulog: YdcR - Psychromonadaceae/Aeromonadales
